cytidine(out) + Na(+)(out) = cytidine(in) + Na(+)(in)
Rhea reaction RHEA:69895

Left side:
- cytidine (outside): CHEBI:17562; formula C9H13N3O5, charge 0; SMILES Nc1ccn([C@@H]2O[C@H](CO)[C@@H](O)[C@H]2O)c(=O)n1
- Na(+) [sodium(1+)] (outside): CHEBI:29101; formula Na, charge 1; SMILES [Na+]
Right side:
- cytidine (inside): CHEBI:17562; formula C9H13N3O5, charge 0; SMILES Nc1ccn([C@@H]2O[C@H](CO)[C@@H](O)[C@H]2O)c(=O)n1
- Na(+) [sodium(1+)] (inside): CHEBI:29101; formula Na, charge 1; SMILES [Na+]
Reaction SMILES (left to right): NC1=NC(=O)N([C@@H]2O[C@H](CO)[C@@H](O)[C@H]2O)C=C1.[Na+]>>NC1=NC(=O)N([C@@H]2O[C@H](CO)[C@@H](O)[C@H]2O)C=C1.[Na+]
Status: approved, transport across a membrane, chemically balanced.
Cross-references: Reactome R-HSA-109530.3; Reactome R-HSA-109538.3

Enzymes curated in Swiss-Prot (5 proteins, 5 organisms):
- Homo sapiens (Human): SLC28A1, Sodium/nucleoside cotransporter 1 (O00337; experimental; PMID:10455109, PMID:21998139, PMID:30658162, PMID:9124315)
- Rattus norvegicus (Rat): Slc28a1, Sodium/nucleoside cotransporter 1 (Q62674; experimental; PMID:8027026)
- Mus musculus (Mouse): Slc28a1, Sodium/nucleoside cotransporter 1 (E9PXX9; by similarity)
- Oryctolagus cuniculus (Rabbit): SLC28A1, Sodium/nucleoside cotransporter 1 (Q9MZT2; by similarity)
- Sus scrofa (Pig): SLC28A1, Sodium/nucleoside cotransporter 1 (O62667; by similarity)

Literature: PMID:21998139
